A human signalling or metabolic network element (an asterisk marks a variant)

## Definition
UDP-Gal -- SLC35A2 -> UDP-Gal(Golgi)

## Steps
(1) UDP-Gal (UDP-D-galactose) is converted or moved to UDP-Gal(Golgi) (UDP-D-galactose) by SLC35A2.

## Metabolites
  UDP-D-galactose (G10609)

## Genes
  SLC35A2; solute carrier family 35 member A2 (GeneID 7355)

The network described above: Transport of UDP-galactose
KEGG network element N00826, Homo sapiens
Type: Reference

## Network maps
  N-Glycan biosynthesis (nt06015)
